Prolonged muscle inactivity activates proteolytic pathways and decreases protein synthesis pathways
Mitochondrial dysfunction induces muscle atrophy during prolonged inactivity: a review of the causes and effects. Hayden Hyatt, et al. Arch Biochem Biophys. ;662:49-60. PMC6783132, Figure 1

Muscle inactivity activates four proteolytic systems that mediate protein degradation: 1) caspase-3; 2) calpain; 3) Autophagy; 4) and the ubiquitin proteasome system (UBS). Additionally, prolonged muscle inactivity results in the inhibition of the PI3K/Akt/mTOR pathway which mediates protein synthesis. See text for more details. FoxO, forkhead box O; MuRF-1, muscle ring finger protein-1; LC3, microtubule-associated proteins 1A/1B light chain 3b; Bnip3, BCL2 interacting protein 3; PI3K, phosphatidylinositol 3-kinase; Akt, protein kinase B; mTOR, mammalian/mechanistic target of rapamycin.
